Pathway figure: Proposed noscapine biosynthetic pathway
Paper: CYP82Y1 Is N-Methylcanadine 1-Hydroxylase, a Key Noscapine Biosynthetic Enzyme in Opium Poppy. Thu-Thuy T. Dang, et al. J Biol Chem. 2014 Jan 24;289(4):2013-2026. PMC3900951, F1

Caption: Proposed noscapine biosynthetic pathway. Enzymes shown in blue have been functionally characterized. Dashed arrows represent several uncharacterized reactions. R1 and R2 = H or OH. Partial carbon numbering is shown for N-methylcanadine and the putative secoberbine intermediate. [O], uncharacterized oxidative conversions.
